A KEGG ortholog group

## Pathways
- Phagosome (map04145)
- Motor proteins (map04814)
- Vasopressin-regulated water reabsorption (map04962)
- Amyotrophic lateral sclerosis (map05014)
- Huntington disease (map05016)
- Pathways of neurodegeneration - multiple diseases (map05022)
- Salmonella infection (map05132)

## Functional classification
- KEGG Orthology (KO) > Brite Hierarchies > Protein families: genetic information processing > Chromosome and associated proteins
- KEGG Orthology (KO) > Brite Hierarchies > Protein families: signaling and cellular processes > Cytoskeleton proteins
- Chromosome and associated proteins > Eukaryotic type > Centrosome formation proteins > Microtubules and associated factors > Dynactin complex
- Cytoskeleton proteins > Eukaryotic cytoskeleton proteins > Microtubules > Tubulin-binding proteins > Dynactins

The ortholog described above: dynactin 4
KEGG ortholog K10426
Symbol: DCTN4

## Genes in model organisms
- Homo sapiens (human): DCTN4
- Mus musculus (house mouse): Dctn4
- Drosophila melanogaster (fruit fly): DCTN4-p62
- Caenorhabditis elegans (nematode): dnc-4
- Rattus norvegicus (rat): Dctn4
- Danio rerio (zebrafish): dctn4

## References
- Garces JA et al. Interaction of the p62 subunit of dynactin with Arp1 and the cortical actin cytoskeleton. Curr Biol 9:1497-500 (1999) doi:10.1016/S0960-9822(00)80122-0
